Glycolysis/Gluconeogenesis in Levilactobacillus brevis
Subsystem of Ankrah2021 - Genome scale metabolic model of Drosophila gut microbe Lactobacillus brevis (BioModels MODEL2002040005), a genome-scale metabolic model of Levilactobacillus brevis. It holds 4 reactions and 8 genes.

1. Phosphofructokinase (PFK), EC 2.7.1.11
   ATP + D-Fructose 6-phosphate → ADP + D-Fructose 1,6-bisphosphate + H+  (cytoplasm)
   Genes: LbDm2_2734 or LbDm2_1269

2. Triose-phosphate isomerase (TPI), EC 5.3.1.1
   Glyceraldehyde 3-phosphate ⇌ Dihydroxyacetone phosphate  (cytoplasm)
   Genes: LbDm2_0556

3. Glyceraldehyde-3-phosphate dehydrogenase (GAPD), EC 1.2.1.12
   Glyceraldehyde 3-phosphate + NAD+ + Phosphate ⇌ 3-Phospho-D-glyceroyl phosphate + H+ + NADH  (cytoplasm)
   Genes: LbDm2_0554

4. Pyruvate dehydrogenase (PDH), EC 1.8.1.4, 1.2.4.1, 2.3.1.12
   CoA + NAD+ + Pyruvate → Acetyl-CoA + CO2 + NADH  (cytoplasm)
   Genes: LbDm2_2552 and LbDm2_2551 and LbDm2_2550 and LbDm2_2549